Reaction: D-glyceraldehyde 3-phosphate (MNXM1372045) + D-sedoheptulose 7-phosphate (MNXM733314) = D-erythrose 4-phosphate (MNXM258) + keto-D-fructose 6-phosphate (MNXM89629)
Mass and charge balanced.
Compounds:
- D-glyceraldehyde 3-phosphate (MNXM1372045; chebi:59776), C3H5O6P, charge -2, SMILES O=C[C@H](O)COP(=O)([O-])[O-]
- D-sedoheptulose 7-phosphate (MNXM733314; chebi:57483), C7H13O10P, charge -2, SMILES O=C(CO)[C@@H](O)[C@H](O)[C@H](O)[C@H](O)COP(=O)([O-])[O-]
- D-erythrose 4-phosphate (MNXM258; chebi:16897), C4H7O7P, charge -2, SMILES O=C[C@H](O)[C@H](O)COP(=O)([O-])[O-]
- keto-D-fructose 6-phosphate (MNXM89629; chebi:57579), C6H11O9P, charge -2, SMILES O=C(CO)[C@@H](O)[C@H](O)[C@H](O)COP(=O)([O-])[O-]

The same reaction in each source database:
- SABIO-RK: D-Glyceraldehyde 3-phosphate + Sedoheptulose 7-phosphate = D-Erythrose 4-phosphate + D-Fructose 6-phosphate
- VMH: Glyceraldehyde 3-phosphate + Sedoheptulose 7-phosphate => D-Fructose 6-phosphate + D-Erythrose 4-phosphate

Names: transketolase
EC numbers: 2.2.1.1 (transketolase)
Source identifiers: SABIO-RK 8744, VMH TALA
MetaNetX MNXR124173
